Organism: Streptococcus pyogenes serotype M28 (strain MGAS6180)

Member: Beta-ketoacyl-[acyl-carrier-protein] synthase III, gene fabH (M28_Spy1483), UniProt Q48RR7, EC 2.3.1.180
  malonyl-[ACP] + acetyl-CoA + H(+) = 3-oxobutanoyl-[ACP] + CO2 + CoA [RHEA:12080]
  Location: Cytoplasm
  Function: Catalyzes the condensation reaction of fatty acid synthesis by the addition to an acyl acceptor of two carbons from malonyl-ACP. Catalyzes the first condensation reaction which initiates fatty acid synthesis and may therefore play a role in governing the total rate of fatty acid production. Possesses both acetoacetyl-ACP synthase and acetyl transacylase activities. Its substrate specificity determines the biosynthesis of branched-chain and/or straight-chain of fatty acids.
  Evidence for the pathway: by sequence model

Pathway: fatty acid biosynthesis (lipid metabolism) in Streptococcus pyogenes serotype M28 (strain MGAS6180).
